microRNA: hsa-miR-6853-3p
Species: Homo sapiens
Database: miRTarBase
Content: experimentally tested microRNA to target interactions; genes are those of the organism named

Weak evidence from HITS-CLIP, PMID 19536157 (6):
- TAF2 (TATA-box binding protein associated factor 2)
- ZNF470 (zinc finger protein 470)
- ZNF799 (zinc finger protein 799)
- TMED7 (transmembrane p24 trafficking protein 7)
- METTL8 (methyltransferase 8, tRNA N3-cytidine)
- NINJ1 (ninjurin 1)

Weak evidence from HITS-CLIP, PMID 23313552 (3):
- CCDC71L (coiled-coil domain containing 71 like)
- SMNDC1 (survival motor neuron domain containing 1)
- C1orf52 (chromosome 1 open reading frame 52)

Weak evidence from HITS-CLIP, PMID 23706177 (3):
- DCAF17 (DDB1 and CUL4 associated factor 17)
- RS1 (retinoschisin 1)
- TAOK1 (TAO kinase 1)

Weak evidence from HITS-CLIP, PMID 23824327 (12):
- DENND5B (DENN domain containing 5B)
- EXOC6 (exocyst complex component 6)
- LINC02902 (long independently transcribed non-coding RNA 2902)
- LRATD2 (LRAT domain containing 2)
- MPEG1 (macrophage expressed 1)
- NANOS1 (nanos C2HC-type zinc finger 1)
- NEURL1B (neuralized E3 ubiquitin protein ligase 1B)
- RPAP2 (RNA polymerase II associated protein 2)
- SORCS2 (sortilin related VPS10 domain containing receptor 2)
- SRD5A1 (steroid 5 alpha-reductase 1)
- TRAPPC4 (trafficking protein particle complex subunit 4)
- ZNF440 (zinc finger protein 440)

Weak evidence from HITS-CLIP, PMID 24906430 (1):
NR2E1

Weak evidence from HITS-CLIP, PMID 27418678 (1):
TMEM233

Weak evidence from PAR-CLIP, PMID 20371350 (8):
ASB1 LRRC58 MAP3K21 MSL2 PLEKHA1 RO60 SAMD14 TXNRD1

Weak evidence from PAR-CLIP, PMID 21572407 (8):
BRAP, EGLN3, FOXG1, GNAT1, HCFC2, SLC35D4, SLC7A2, UBE3A

Weak evidence from PAR-CLIP, PMID 22012620 (6):
- CCDC25 (coiled-coil domain containing 25)
- FGF2 (fibroblast growth factor 2)
- IFTAP (intraflagellar transport associated protein)
- PPIL3 (peptidylprolyl isomerase like 3)
- SYNM (synemin)
- TP53INP1 (tumor protein p53 inducible nuclear protein 1)

Weak evidence from PAR-CLIP, PMID 22100165 (3):
- DEK (DEK proto-oncogene)
- DIP2C-AS1 (DIP2C antisense RNA 1)
- PRKAA2 (protein kinase AMP-activated catalytic subunit alpha 2)

Weak evidence from PAR-CLIP, PMID 22291592 (1):
- IPO7 (importin 7)

Weak evidence from PAR-CLIP, PMID 23446348 (6):
- CD55 (CD55 molecule (Cromer blood group))
- EIF1AX (eukaryotic translation initiation factor 1A X-linked)
- KLHL36 (kelch like family member 36)
- PDCD10 (programmed cell death 10)
- RAB11FIP4 (RAB11 family interacting protein 4)
- RPL5 (ribosomal protein L5)

Weak evidence from PAR-CLIP, PMID 23592263 (2):
- ZNF426 (zinc finger protein 426)
- BZW1 (basic leucine zipper and W2 domains 1)

Weak evidence from PAR-CLIP, PMID 24398324 (1):
DCTN5

Weak evidence from PAR-CLIP, PMID 26701625 (1):
- ZFP36 (ZFP36 zinc finger CCCH-type)

Weak evidence from PAR-CLIP, PMID 27292025 (1):
- CAPZA1 (capping actin protein of muscle Z-line subunit alpha 1)
